Koduru2022 - Lactobacillus casei LC5 (BioModels MODEL2210190003): Valine, leucine and isoleucine degradation
Organism: Lacticaseibacillus casei
8 reactions and 8 genes.

- 4-Aminobutanoate + 2-Oxoglutarate → L-Glutamate + Succinic semialdehyde in the cytosol. 4-aminobutanoate:2-oxoglutarate aminotransferase (EC 2.6.1.19), encoded by COBRAProtein38 [BGL52_RS10855].
- Isobutyric acid + NAD+ ⇌ H+ + Isobutyraldehyde + NADH in the cytosol. alcohol dehydrogenase (Isobutanol) (EC 1.1.1.1), encoded by COBRAProtein40 [BGL52_RS03570].
- 3-Hydroxy-2-methylpropanoate + NAD+ → 2-Methyl-3-oxopropanoate + H+ + NADH in the cytosol. 3-hydroxyisobutyrate dehydrogenase (EC 1.1.1.31), encoded by COBRAProtein309 [BGL52_RS01295] or COBRAProtein310 [BGL52_RS15275].
- 4-Methyl-2-oxopentanoate + CoA + NAD+ ⇌ CO2 + Isovaleryl-CoA + NADH in the cytosol. 2 oxoisovalerate dehydrogenase acylating 4 methyl 2 oxopentaoate (EC 1.2.1.25), encoded by COBRAProtein53 [BGL52_RS06880] and COBRAProtein52 [BGL52_RS06875] and COBRAProtein54 [BGL52_RS06885] and COBRAProtein55 [BGL52_RS06890].
- 3-Methyl-2-oxobutanoate + CoA + NAD+ ⇌ CO2 + Isobutyryl_CoA + NADH in the cytosol. 2 oxoisovalerate dehydrogenase acylating 3 methyl 2 oxobutanoate (EC 1.2.1.25), encoded by COBRAProtein53 [BGL52_RS06880] and COBRAProtein52 [BGL52_RS06875] and COBRAProtein54 [BGL52_RS06885] and COBRAProtein55 [BGL52_RS06890].
- (S)-3-Methyl-2-oxopentanoate + CoA + NAD+ ⇌ 2 Methylbutanoyl CoA + CO2 + NADH in the cytosol. 2 oxoisovalerate dehydrogenase acylating 3 methyl 2 oxopentanoate (EC 1.2.1.25), encoded by COBRAProtein53 [BGL52_RS06880] and COBRAProtein52 [BGL52_RS06875] and COBRAProtein54 [BGL52_RS06885] and COBRAProtein55 [BGL52_RS06890].
- 3-Hydroxyisobutyrate + NAD+ → H+ + (S)-Methylmalonate semialdehyde + NADH in the cytosol. 3-hydroxyisobutyrate dehydrogenase (EC 1.1.1.31), encoded by COBRAProtein309 [BGL52_RS01295].
- 4-Methyl-2-oxopentanoate + H+ → 3-methylbutanal + CO2 in the cytosol. 4-methyl-2-oxopentanoate decarboxylase (EC 4.1.1.72), no gene assigned.

Genes: COBRAProtein38, COBRAProtein40, COBRAProtein309, COBRAProtein310, COBRAProtein53, COBRAProtein52, COBRAProtein54, COBRAProtein55